A compound

[Properties]
  Formula: C8H7NO2
  Exact mass: 149.0477
  Mol weight: 149.15

[Reactions]
  L-Dopachrome <=> this compound + CO2 (R03674)
  2 this compound + Oxygen <=> 2 Indole-5,6-quinone + 2 H2O (R04884, EC 1.14.18.1)
  this compound + CO2 <=> 2-Carboxy-2,3-dihydro-5,6-dihydroxyindole (R04885, EC 4.1.1.-)
  D-Dopachrome <=> this compound + CO2 (R07313, EC 4.1.1.84)

[Pathways]
  Tyrosine metabolism (map00350)
  Metabolic pathways (map01100)

Name of this compound: 5,6-Dihydroxyindole
KEGG compound C05578
Also called: DHI

[Cross-references]
  CAS: 3131-52-0
  PubChem: 7904
  PDB-CCD: 3ID[PDBj]
  NIKKAJI: J434.158I
